Pathway figure: Suprafenacine, an Indazole-Hydrazide Agent, Targets Cancer Cells Through Microtubule Destabilization
Paper: Suprafenacine, an Indazole-Hydrazide Agent, Targets Cancer Cells Through Microtubule Destabilization. Bo-Hwa Choi, et al. PLoS One. 2014;9(10):e110955. PMC4212991, F7
Possible Homo sapiens genes, matched automatically to the figure's text: SRF, ABCB1, ATP8A2, WDTC1, WARS1, MAPK8, MAPK10, BCL2, BAD, POLE3, RPL29P31, H3P11, POLE4, POLD4, H3P5

Caption: SRF can bypass P-gp mediated drug efflux via mechanism(s) that are currently unknown. Inside the cell, SRF binds and inhibits microtubule polymerization resulting in cell cycle arrest at the G2/M phase. These events, in turn, activate JNK-mediated stress-response signaling cascade leading to the phosphorylation and inactivation of anti-apoptotic proteins like Bcl-2 and Bad. Consequently, there is loss of mitochondrial membrane potential and integrity, release of cytochrome-c, activation of caspase-3 and eventual cell death by apoptosis. Thus, SRF-mediated cell death proceeds via the intrinsic/mitochondrial apoptotic pathway.
